Salclobuzate sodium (USAN)
KEGG drug D08994

Properties
* Formula: C11H11ClNO4. Na
* Exact mass: 279.0274
* Mol weight: 279.65

Efficacy
* Oral absorption promoter

Cross-references
* CAS: 387825-07-2
* PubChem: 96025677
* LigandBox: D08994
